Chlorophyll biosynthesis in Chlorobaculum parvum (strain DSM 263 / NCIMB 8327) (Chlorobium vibrioforme subsp. thiosulfatophilum)

Class: Porphyrin-containing compound metabolism

Member: Porphobilinogen deaminase, gene hemC (Cpar_0737), UniProt P28464, EC 2.5.1.61
  4 porphobilinogen + H2O = hydroxymethylbilane + 4 NH4(+) [RHEA:13185]
  Cofactors: dipyrromethane
  Function: Tetrapolymerization of the monopyrrole PBG into the hydroxymethylbilane pre-uroporphyrinogen in several discrete steps.
Member: Glutamate-1-semialdehyde 2,1-aminomutase, gene hemL (Cpar_0149), UniProt B3QRD2, EC 5.4.3.8
  (S)-4-amino-5-oxopentanoate = 5-aminolevulinate [RHEA:14265]
  Cofactors: pyridoxal 5'-phosphate
  Location: Cytoplasm
  Evidence for the pathway: by sequence model
